Text mining of the figure suggests these Homo sapiens genes: USP6NL, CTNNB1, CCND1
Text mining of the figure suggests these Mus musculus genes: Usp6nl, Ctnnb1, Ccnd1, Myc, gs, Gs

Caption: The relationship between USP6NL and the pathway
Paper: Tre2 (USP6NL) promotes colorectal cancer cell proliferation via Wnt/β-catenin pathway. Kang Sun, et al. Cancer Cell Int. 2019;19:102. PMC6469084, F7
Pathway figure: Relationship between USP6NL and the pathway
